Reaction: Polymer 5 units of D mannuronate 1units acetylated (MNXM1094039) [side 1] + CoA (MNXM727276) [side 2] = Prealginate KT2440 beta 1 4 linked copolymers of beta D mannuronic acid 5 units (MNXM1094044) [side 1] + acetyl-CoA (MNXM1104266) [side 2]
Not balanced or not checked. Transport between compartments.
Compounds:
- Polymer 5 units of D mannuronate 1units acetylated (MNXM1094039; biggM:prealgac_M1)
- CoA (MNXM727276; chebi:57287), C21H32N7O16P3S, charge -4, SMILES CC(C)(COP(=O)([O-])OP(=O)([O-])OC[C@H]1O[C@@H](N2C=NC3=C2N=CN=C3N)[C@H](O)[C@@H]1OP(=O)([O-])[O-])[C@@H](O)C(=O)NCCC(=O)NCCS
- Prealginate KT2440 beta 1 4 linked copolymers of beta D mannuronic acid 5 units (MNXM1094044; biggM:prealginate__M)
- acetyl-CoA (MNXM1104266; chebi:57288), C23H34N7O17P3S, charge -4, SMILES CC(=O)SCCNC(=O)CCNC(=O)[C@H](O)C(C)(C)COP(=O)([O-])OP(=O)([O-])OC[C@H]1O[C@@H](N2C=NC3=C2N=CN=C3N)[C@H](O)[C@@H]1OP(=O)([O-])[O-]

The same reaction in each source database:
- BiGG: Coenzyme A [cytosol] + Polymer  5 units  of D mannuronate  1units acetylated [periplasm] = Acetyl-CoA [cytosol] + Prealginate KT2440   beta 1 4  linked copolymers of  beta D mannuronic acid  5 units [periplasm]

Names: O Acetylation of Alginate 2 units acetyl coa dependent

Source identifiers: BiGG ALGAC1
MetaNetX MNXR154557
